Data on one enzyme class from the literature (BRENDA) (part 1 of 6)
Reaction: 2 R'-SH +
Natural substrates and products in Homo sapiens: together with glutathione peroxidase and catalase, Prx enzymes likely play an important role in eliminating peroxides generated during metabolism. In addition Prx I and II might participate in the signaling cascades of growth factors and tumor necrosis factor-alpha by regulating the intracellular concentration of H2O2 [Kang 1998]; the enzyme promotes potassium efflux and down-regulates apoptosis and the recruitment of monocytes by endothelial tissue [Schroder 2000]; peroxiredoxin 2 is a key antioxidant enzyme for the erythrocyte and renders red blood cells as active oxidant scrubbers in the bloodstream [Manta 2009]
Substrates and products in Homo sapiens: H2O2 + reduced thioredoxin -> H2O + oxidized thioredoxin [Kang 1998, Seo 2000, Low 2008, Zhang 2007, Smeets 2008a, Tavender 2008, Hansen 2007, Bae 2007, Joensson 2008, Manta 2009, Trujillo 2008]; no activity with glutaredoxin or glutathione [Seo 2000]; Gardos channel + ? -> ? (activates the Gardos channel) [Low 2008]; H2O2 + dithiothreitol -> H2O + oxidized dithiothreitol [Low 2008, Trujillo 2007]; peroxinitrite + reduced thioredoxin -> ? [Low 2008]; thioredoxin 2 directly associates with Prx3 in vivo and functions in protection against cell death [Zhang 2007]; cumene hydroperoxide + dithiothreitol -> 2-phenylpropan-2-ol + oxidized dithiothreitol [Trujillo 2007]; H2O2 + reduced thioredoxin 2 -> H2O + oxidized thioredoxin 2 [Trujillo 2007]; peroxynitrite + dithiothreitol -> ? [Trujillo 2007]; tert-butyl hydroperoxide + dithiothreitol -> tert-butanol + oxidized dithiothreitol [Trujillo 2007]; Prx1 shows a androgen receptor-stimulating function in response to hypoxia/reoxygenation [Park 2007]; cumene hydroperoxide + reduced dithiothreitol -> 2-phenylpropan-2-ol + oxidized dithiothreitol (low activity) [Peskin 2007]; glycine chloramine + dithiothreitol -> ? (slow reaction) [Peskin 2007]; H2O2 + reduced dithiothreitol -> H2O + oxidized dithiothreitol (reduced Prx2 is exceptionally reactive withH2O2 and other peroxides but shows very low reactivity with other thiol oxidants and alkylating agents) [Peskin 2007]; histamine chloramine + dithiothreitol -> ? (slow reaction) [Peskin 2007]; HOCl + dithiothreitol -> ? (low activity) [Peskin 2007]; monochloramine + dithiothreitol -> ? (slow reaction) [Peskin 2007]; taurine chloramine + dithiothreitol -> ? (slow reaction) [Peskin 2007]; tert-butyl hydroperoxide + reduced dithiothreitol -> tert-butanol + oxidized dithiothreitol (low activity) [Peskin 2007]; H2O2 + reduced dithiothreitol -> H2O + oxidized dithiothreitol [Lee 2007, Joensson 2008]; H2O2 + reduced thioredoxin -> H2O + oxidized thioredoxin (Prx 3 displays strong reactivity with H2O2) [Cox 2009]; iodoacetamide + reduced thioredoxin -> ? (Prx 3 reacts very slowly with iodoacetamide) [Cox 2009]; N-ethylmaleimide + reduced thioredoxin -> ? (Prx 3 reacts very slowly with N-ethylmaleimide) [Cox 2009]; H2O2 + tryparedoxin -> H2O + oxidized tryparedoxin [Trujillo 2008]; peroxynitrite + paredoxin -> ? [Trujillo 2008]; tert-butyl hydroperoxide + peroxynitrite -> ? [Trujillo 2008]
Cofactors in Homo sapiens: thioredoxin [Low 2008, Zhang 2007, Smeets 2008a, Tavender 2008, Park 2007, Hansen 2007, Lee 2007, Bae 2007, Joensson 2008, Manta 2009, Cox 2009, Trujillo 2008]
Metals and ions in Homo sapiens: benzoate (in orthorhombic 1 form, the benzoate ion is present close to the Cp residue in both fully folded subunits the benzoate ion is not observed in the six oxidized subunits in which the disulfide bond is formed) [Smeets 2008a]
Activators (+) in Homo sapiens: H2O2 (treatment of with H2O2 results in the dose-dependent expressions of Prx I at protein and mRNA levels) [Bae 2007]; H2O2 (treatment of with H2O2 results in the dose-dependent expressions of Prx II at protein and mRNA levels) [Bae 2007]
Inhibitors (-) in Homo sapiens: H2O2 (highly susceptible to inactivation by H2O2; highly susceptible to inactivation by H2O2) [Lee 2007]; H2O2 (significant reductions in Prx II is detected at H2O2 concentrations above 0.6 mM; significant reductions in Prx I is detected at H2O2 concentrations above 0.6 mM) [Bae 2007]; H2O2 does not cause dose-dependent reduction in expression of isoform Prx IV; H2O2 does not cause dose-dependent reduction in expression of isoform Prx V [Bae 2007]; H2O2 (excess of H2O2 inactivates the enzyme by overoxidation) [Manta 2009]; peroxynitrite (excess of peroxynitrite inactivates the enzyme by overoxidation) [Manta 2009]
KM in Homo sapiens: the Km-value for H2O2 is below 0.02 mM [Seo 2000]; 0.001 mM for thioredoxin (pH 7.0, 37°C) [Seo 2000]; 0.0007 mM for H2O2 (Km below 0.0007 mM, at 25°C and pH 7.4) [Manta 2009]; 0.0024 mM for reduced thioredoxin (human thioredoxin, at 25°C) [Manta 2009]; 0.004 mM for reduced thioredoxin (Escherichia coli thioredoxin, at 25°C) [Manta 2009]
Localisation in Homo sapiens: cytosol (Prx I and Prx II) [Kang 1998]; mitochondrion (Prx III) [Kang 1998]; cytosol [Seo 2000, Declercq 2001]; mitochondrion [Seo 2000, Declercq 2001, Zhang 2007]; peroxisome [Seo 2000, Declercq 2001]; membrane (associated with erythrocyte membrane) [Schroder 2000]; cytosol (the enzyme is mostly cytosolic) [Low 2008]; membrane (0.05% of cellular Prx2 is bound to the membrane) [Low 2008]; endoplasmic reticulum [Tavender 2008]; cytoplasm (NES-Prx1) [Hansen 2007]; nucleus (NLS-Prx1) [Hansen 2007]; mitochondrion (localized to the mitochondrial matrix) [Cox 2009]
Source tissue in Homo sapiens: A-431 cell (0.003 mg Prx I per mg of soluble protein Prx I, 0.0027 mg Prx II per mg of soluble protein, 0.001 mg Prx III per mg of soluble protein, 0.00003 mg Prx V per mg of soluble protein and 0.0002 mg Prx VI per mg of soluble protein) [Rhee 2001]; HeLa cell (more than 0.004 mg Prx I per mg of soluble protein Prx I, 0.0033 mg Prx II per mg of soluble protein, less than 0.0003 mg Prx III per mg of soluble protein, 0.0005 mg Prx V per mg of soluble protein and above 0.003 mg Prx VI per mg of soluble protein) [Rhee 2001]; Hep-G2 cell (0.0033 mg Prx I per mg of soluble protein Prx I, 0.0013 mg Prx II per mg of soluble protein, 0.0005 mg Prx III per mg of soluble protein, 0.0005 mg Prx V per mg of soluble protein and 0.0017 mg Prx VI per mg of soluble protein) [Rhee 2001]; JURKAT cell (0.0027 mg Prx I per mg of soluble protein Prx I, 0.001 mg Prx II per mg of soluble protein, less than 0.0003 mg Prx III per mg of soluble protein, 0.0005 mg Prx V per mg of soluble protein and 0.0001 mg Prx VI per mg of soluble protein) [Rhee 2001]; K-562 cell (0.0033 mg Prx I per mg of soluble protein Prx I, 0.002 mg Prx II per mg of soluble protein, less than 0.0003 mg Prx III per mg of soluble protein, 0.0003 mg Prx V per mg of soluble protein and more than 0.005 mg Prx VI per mg of soluble protein) [Rhee 2001]; U-937 cell (0.0027 mg Prx I per mg of soluble protein Prx I, 0.0005 mg Prx II per mg of soluble protein, less than 0.0003 mg Prx III per mg of soluble protein, 0.0005 mg Prx V per mg of soluble protein and 0.0013 mg Prx VI per mg of soluble protein) [Rhee 2001]; erythrocyte [Schroder 2000, Low 2008, Peskin 2007, Manta 2009]; HEK-293 cell [Zhang 2007]; HeLa cell [Zhang 2007, Hansen 2007]; MCF-10A cell [Bae 2007]; MCF-7 cell [Bae 2007]; ciliary body (PRDX I is localized to the non-pigmented epithelial cells and ciliary muscle fibers of the ciliary body) [Hong 2007]; ciliary body (PRDX II is localized to the non-pigmented epithelial cells and ciliary muscle fibers of the ciliary body) [Hong 2007]; ciliary body (PRDX III is localized to the non-pigmented epithelial cells and ciliary muscle fibers of the ciliary body) [Hong 2007]
Post-translational modification in Homo sapiens: glutathionylation of isoform PrxI wild-type or its C52S/C173S double mutant shifts its oligomeric status from decamers to a population consisting mainly of dimers. Glutathionylation of both the wild-type and C52S/C173S mutant greatly reduces their molecular chaperone activity in protecting citrate synthase from thermally induced aggregation [Park 2011]
Variants in Homo sapiens: C152S (mutant enzyme shows no detectable thioredoxin-dependent peroxidase activity) [Seo 2000]; C48S (mutant enzyme shows no detectable thioredoxin-dependent peroxidase activity) [Seo 2000]; C73S (mutation has no effect on activity) [Seo 2000]; C151S (the mutation of the resolving cysteine residue does not affect peroxidatic cysteine residue reactivity) [Trujillo 2007]; C72S (the C72S mutation improves the crystallization in oxidizing conditions) [Smeets 2008a]; C52S (mutant lacks antioxidant activity) [Park 2007]; C83S (increased activity compared to wild type Prx1) [Lee 2007]; C52S/C173S (glutathionylation of isoform PrxI wild-type or its C52S/C173S double mutant shifts its oligomeric status from decamers to a population consisting mainly of dimers. Glutathionylation of both the wild-type and C52S/C173S mutant greatly reduces their molecular chaperone activity in protecting citrate synthase from thermally induced aggregation) [Park 2011]; C83S (residue Cys83 is not essential for the formation of high molecular weight complexes, it affects the dimer/decamer equilibrium. Glutathionylation of the C83S mutant leads to accumulation of dimers and monomers) [Park 2011]
Subunits in Homo sapiens: dimer (2 * 17000, SDS-PAGE) [Seo 2000]; dimer (2 * 17030, calculation from nucleotide sequence) [Seo 2000]; the crystal structure shows that peroxiredoxin 5 does not form a dimer [Declercq 2001]; decamer (a stable decamer forms in vivo under conditions of oxidative stress) [Schroder 2000]; decamer (pentamer of dimers) [Low 2008]; homodimer [Low 2008]; oligomer (Prx IV oligomers contain two prevalent species with apparent molecular masses of 27 and 54 kDa corresponding to Prx IV monomers and disulfide-linked homodimers) [Tavender 2008]; monomer (1 * 21805, electrospray ionization mass spectrometry) [Peskin 2007]; decamer (Prx1, X-ray crystallography) [Lee 2007]; dimer (Prx2, X-ray crystallography) [Lee 2007]; decamer (hyperoxidized form of Prx, X-ray crystallography) [Joensson 2008]; decamer (the enzyme exists as a decamer in vivo, the reduced protein is also a decamer composed of the association of non-covalently linked dimers) [Manta 2009]; glutathionylation of isoform PrxI wild-type or its C52S/C173S double mutant shifts its oligomeric status from decamers to a population consisting mainly of dimers. Glutathionylation of both the wild-type and C52S/C173S mutant greatly reduces their molecular chaperone activity in protecting citrate synthase from thermally induced aggregation [Park 2011]
Molecular weight in Homo sapiens: 17000 Da (2 * 17000, SDS-PAGE) [Seo 2000]; 17030 Da (2 * 17030, calculation from nucleotide sequence) [Seo 2000]; 34000 Da (gel filtration) [Seo 2000]; 27000 Da (SDS-PAGE) [Tavender 2008]; 21805 Da (1 * 21805, electrospray ionization mass spectrometry) [Peskin 2007]; 21810 Da (electrospray ionization mass spectrometry) [Peskin 2007]; 43630 Da (Prx2, Q-TOF mass spectrometry) [Lee 2007]; 219700 Da (Prx1, Q-TOF mass spectrometry) [Lee 2007]
Oxidation stability in Homo sapiens: Prx can become inactivated through the hyperoxidation of an active site Cys residue to Cys sulphinic acid [Joensson 2008]
Crystal structure in Homo sapiens: 1.5 A resolution crystal structure of peroxiredoxin 5 in the reduced form [Declercq 2001]; crystal form of human peroxiredoxin 5 is described at 2.0 A resolution [Evrard 2004]; structure of decameric 2-Cys peroxiredoxin at 1.7 A resolution [Schroder 2000]; the C72S mutant is crystallized by hanging drop vapour diffusion method with sodium cacodylate 0.1 M pH 6.5, PEG8000 20% (w/v), sodium acetate 0.1 M, and 6-aminocaproic acid 3% (w/v), at 18°C [Smeets 2008a]; hanging drop vapour diffusion method with 100 mM citrate (pH 4.6) and 10% polyethylene glycol [Lee 2007]; sulfredoxin in complex with PrxI, hanging-drop vapour diffusion method, in 20 mM HEPES pH 7.5 and 100 mM NaCl [Joensson 2008]
Cloning in Homo sapiens: expression of Prx I, Prx II and Prx III in Escherichia coli [Kang 1998]; expression in Escherichia coli [Seo 2000, Park 2011]; expression in COS-7 cells [Zhang 2007]; expressed in HT-1080 cells [Tavender 2008]; expressed in LnCaP cells, LN3, C4-2, and C4-2B prostate cancer cells [Park 2007]; expressed in Escherichia coli C41(DE3) cells [Joensson 2008]
Purification in Homo sapiens: HiPrep 16/10 DEAE column chromatography [Peskin 2007]; DEAE-Sepharose column chromatography, SP-Sepharose column chromatography, and Superdex 200 gel filtration [Lee 2007]; phenyl-Sepharose column chromatography, S-Sepharose column chromatography, hydroxyapatite column chromatography, and G25 gel filtration [Joensson 2008]; DEAE-Sepharose column chromatography, Superdex 75 gel filtration, and Superdex 200 gel filtration [Manta 2009]
Substrates and products in Rattus norvegicus: H2O2 + reduced thioredoxin -> H2O + oxidized thioredoxin [Matsumura 2008]; tert-butyl hydroperoxide + reduced dithiothreitol -> tert-butanol + oxidized dithiothreitol [Matsumura 2008]; enzyme is inactivated by hyperoxidation of the peroxidatic cysteine to a sulfinic acid in a catalytic cycle-dependent manner. The peroxidase activity of isoform Prx-4 is almost completely inhibited in the reaction with t-butyl hydroperoxide. When H2O2 is used as the substrate, the peroxidase activity significantly remains after oxidative damage. Both reactions result in the same oxidative damage, i.e. sulfinic acid formation at the peroxidatic cysteine [Ikeda 2011]
Specific activity in Rattus norvegicus: 0.03 µmol/min/mg (mutant enzyme C83S/R128E, using dithiothreitol as a substrate, in 50 mM HEPES-NaOH (pH 7.0), at 25°C) [Matsumura 2008]; 0.03 µmol/min/mg (mutant enzyme C83S/R128E, using thioredoxin as a substrate, in 150 mM potassium phosphate buffer, pH 7.4, at 25°C) [Matsumura 2008]; 0.04 µmol/min/mg (mutant enzyme C83S/R128A, using dithiothreitol as a substrate, in 50 mM HEPES-NaOH (pH 7.0), at 25°C) [Matsumura 2008]; 0.04 µmol/min/mg (mutant enzyme C83S/R128A, using thioredoxin as a substrate, in 150 mM potassium phosphate buffer, pH 7.4, at 25°C) [Matsumura 2008]; 0.04 µmol/min/mg (mutant enzyme C83S/R128K, using dithiothreitol as a substrate, in 50 mM HEPES-NaOH (pH 7.0), at 25°C) [Matsumura 2008]; 0.08 µmol/min/mg (mutant enzyme C83S/R128K, using thioredoxin as a substrate, in 150 mM potassium phosphate buffer, pH 7.4, at 25°C) [Matsumura 2008]; 0.1 µmol/min/mg (mutant enzyme C83S/R151A, using dithiothreitol as a substrate, in 50 mM HEPES-NaOH (pH 7.0), at 25°C) [Matsumura 2008]; 0.1 µmol/min/mg (mutant enzyme C83S/R151E, using dithiothreitol as a substrate, in 50 mM HEPES-NaOH (pH 7.0), at 25°C) [Matsumura 2008]; 0.12 µmol/min/mg (mutant enzyme C83S/R151A, using thioredoxin as a substrate, in 150 mM potassium phosphate buffer, pH 7.4, at 25°C) [Matsumura 2008]; 0.12 µmol/min/mg (mutant enzyme C83S/R151K, using dithiothreitol as a substrate, in 50 mM HEPES-NaOH (pH 7.0), at 25°C) [Matsumura 2008]; 0.18 µmol/min/mg (mutant enzyme C83S/R151E, using thioredoxin as a substrate, in 150 mM potassium phosphate buffer, pH 7.4, at 25°C) [Matsumura 2008]; 0.19 µmol/min/mg (mutant enzyme C83S/R151K, using thioredoxin as a substrate, in 150 mM potassium phosphate buffer, pH 7.4, at 25°C) [Matsumura 2008]; 0.9 µmol/min/mg (wild type enzyme, using dithiothreitol as a substrate, in 50 mM HEPES-NaOH (pH 7.0), at 25°C) [Matsumura 2008]; 1 µmol/min/mg (mutant enzyme C173S, using dithiothreitol as a substrate, in 50 mM HEPES-NaOH (pH 7.0), at 25°C) [Matsumura 2008]; 1.07 µmol/min/mg (mutant enzyme C83S, using dithiothreitol as a substrate, in 50 mM HEPES-NaOH (pH 7.0), at 25°C) [Matsumura 2008]; 1.95 µmol/min/mg (mutant enzyme C83S/C173S, using dithiothreitol as a substrate, in 50 mM HEPES-NaOH (pH 7.0), at 25°C) [Matsumura 2008]; 2.32 µmol/min/mg (mutant enzyme C83S, using thioredoxin as a substrate, in 150 mM potassium phosphate buffer, pH 7.4, at 25°C) [Matsumura 2008]; 2.74 µmol/min/mg (wild type enzyme, using thioredoxin as a substrate, in 150 mM potassium phosphate buffer, pH 7.4, at 25°C) [Matsumura 2008]
Localisation in Rattus norvegicus: extracellular (Prx IV) [Rhee 2001]; endoplasmic reticulum [Ikeda 2011]
Source tissue in Rattus norvegicus: adrenal gland (less than 0.002 mg Prx I per mg of soluble protein Prx I, 0.002 mg Prx II per mg of soluble protein, less than 0.004 mg Prx III per mg of soluble protein, 0.0003 mg Prx V per mg of soluble protein and 0.0003 mg Prx VI per mg of soluble protein) [Rhee 2001]; brain (0.0013 mg Prx I per mg of soluble protein Prx I, 0.0013 mg Prx II per mg of soluble protein, 0.0005 mg Prx III per mg of soluble protein, 0.001 mg Prx V per mg of soluble protein and 0.0017 mg Prx VI per mg of soluble protein) [Rhee 2001]; heart (0.0013 mg Prx I per mg of soluble protein Prx I, 0.002 mg Prx II per mg of soluble protein, 0.0033 mg Prx III per mg of soluble protein, 0.0005 mg Prx V per mg of soluble protein and 0.0003 mg Prx VI per mg of soluble protein) [Rhee 2001]; hypothalamus (0.0013 mg Prx I per mg of soluble protein Prx I, 0.0013 mg Prx II per mg of soluble protein, 0.0005 mg Prx III per mg of soluble protein, 0.0007 mg Prx V per mg of soluble protein and 0.0007 mg Prx VI per mg of soluble protein) [Rhee 2001]; kidney (0.002 mg Prx I per mg of soluble protein Prx I, 0.0007 mg Prx II per mg of soluble protein, 0.0007 mg Prx III per mg of soluble protein, 0.0013 mg Prx V per mg of soluble protein and 0.0003 mg Prx VI per mg of soluble protein) [Rhee 2001]; liver (0.0007 mg Prx I per mg of soluble protein Prx I, 0.0005 mg Prx II per mg of soluble protein, 0.0007 mg Prx III per mg of soluble protein, 0.0007 mg Prx V per mg of soluble protein and 0.0003 mg Prx VI per mg of soluble protein) [Rhee 2001]; lung (0.001 mg Prx I per mg of soluble protein Prx I, 0.0013 mg Prx II per mg of soluble protein, 0.0003 mg Prx III per mg of soluble protein, 0.0003 mg Prx V per mg of soluble protein and 0.0017 mg Prx VI per mg of soluble protein) [Rhee 2001]; pancreas (0.0003 mg Prx III per mg of soluble protein, 0.0002 mg Prx V per mg of soluble protein and 0.00003 mg Prx VI per mg of soluble protein) [Rhee 2001]; PC-12 cell (0.002 mg Prx I per mg of soluble protein Prx I, 0.0033 mg Prx II per mg of soluble protein, 0.0007 mg Prx III per mg of soluble protein, 0.0002 mg Prx V per mg of soluble protein and 0.0002 mg Prx VI per mg of soluble protein) [Rhee 2001]; placenta (0.0002 mg Prx I per mg of soluble protein Prx I, 0.0007 mg Prx II per mg of soluble protein, less than 0.0003 mg Prx III per mg of soluble protein, 0.0007 mg Prx V per mg of soluble protein and 0.0002 mg Prx VI per mg of soluble protein) [Rhee 2001]; spleen (0.0007 mg Prx I per mg of soluble protein Prx I, 0.002 mg Prx II per mg of soluble protein, 0.0003 mg Prx III per mg of soluble protein, 0.0003 mg Prx V per mg of soluble protein and 0.00003 mg Prx VI per mg of soluble protein) [Rhee 2001]
Source tissue in Rattus norvegicus: testis (0.0007 mg Prx I per mg of soluble protein Prx I, 0.001 mg Prx II per mg of soluble protein, 0.0003 mg Prx III per mg of soluble protein, 0.0002 mg Prx V per mg of soluble protein and 0.001 mg Prx VI per mg of soluble protein) [Rhee 2001]; thymus (0.0003 mg Prx I per mg of soluble protein Prx I, 0.0007 mg Prx II per mg of soluble protein, 0.0003 mg Prx III per mg of soluble protein, 0.0003 mg Prx V per mg of soluble protein and 0.00003 mg Prx VI per mg of soluble protein) [Rhee 2001]; thyroid gland (0.0007 mg Prx I per mg of soluble protein Prx I, 0.0007 mg Prx II per mg of soluble protein, 0.0005 mg Prx III per mg of soluble protein, 0.0003 mg Prx V per mg of soluble protein and 0.0002 mg Prx VI per mg of soluble protein) [Rhee 2001]; liver [Matsumura 2008]
Variants in Rattus norvegicus: C173S (decameric mutant enzyme, cannot form an intermolecular disulfide bridge in the vicinity of the active site under oxidative conditions) [Matsumura 2008]; C52S (decameric mutant enzyme, inactive, cannot form an intermolecular disulfide bridge in the vicinity of the active site under oxidative conditions) [Matsumura 2008]; C83S (dimeric mutant enzyme, mutant exhibits similar peroxidase activity compared to the wild type enzyme) [Matsumura 2008]; C83S/C173S (increased specific activity with dithiothreitol compared to the wild type enzyme, shows no activity with thioredoxin) [Matsumura 2008]; C83S/R128A (reduced specific activity compared to the wild type enzyme) [Matsumura 2008]; C83S/R128E (reduced specific activity compared to the wild type enzyme) [Matsumura 2008]; C83S/R128K (reduced specific activity compared to the wild type enzyme) [Matsumura 2008]; C83S/R151A (reduced specific activity compared to the wild type enzyme) [Matsumura 2008]; C83S/R151EA (reduced specific activity compared to the wild type enzyme) [Matsumura 2008]; C83S/R151K (reduced specific activity compared to the wild type enzyme) [Matsumura 2008]; C126S (very weak activity both with substrate H2O2 and t-butyl hydroperoxide) [Ikeda 2011]; C150S (activity similar to wild-type) [Ikeda 2011]; C247S (weak activity both with substrate H2O2 and t-butyl hydroperoxide) [Ikeda 2011]
Subunits in Rattus norvegicus: dimer (2 * 22000, SDS-PAGE, the protein readily interconverts between dimer and oligomeric forms) [Matsumura 2008]; homodecamer (10 * 23000, SDS-PAGE, the wild type enzyme exists as a mixture of various forms, favoring the homodecamer at higher protein concentration and lower ionic salt concentration and in the presence of dithiothreitol) [Matsumura 2008]
Molecular weight in Rattus norvegicus: 22000 Da (2 * 22000, SDS-PAGE, the protein readily interconverts between dimer and oligomeric forms) [Matsumura 2008]; 23000 Da (10 * 23000, SDS-PAGE, the wild type enzyme exists as a mixture of various forms, favoring the homodecamer at higher protein concentration and lower ionic salt concentration and in the presence of dithiothreitol) [Matsumura 2008]; 44000 Da (dimer, SDS-PAGE) [Matsumura 2008]; 230000 Da (decamer, SDS-PAGE) [Matsumura 2008]
Cloning in Rattus norvegicus: expressed in Escherichia coli strain JM109 [Matsumura 2008]
Purification in Rattus norvegicus: DE-52 column chromatography and 2',5'-ADP-Sepharose affinity column chromatography [Matsumura 2008]

Enzyme: EC 1.11.1.24: thioredoxin-dependent peroxiredoxin.
Synonyms: 1-Cys peroxiredoxin, 1-Cys Prx, 1-Cys type Prx, 2-Cys peroxiredoxin, 2-Cys peroxiredoxin 4, 2-Cys Prx, 2-Cys type Prx, 25 kDa thiol-specific oxidant, 2Cys-peroxiredoxin, AbTPx1, AbTPx2, Ac-1-Cys Prx, Ahp, AhpC, AhpC-like peroxiredoxin, AhpC-like Prx, AhpE, alkyl hydroperoxide reductase, alkyl hydroperoxide reductase C component, APE2278, ApTPx, AsPrx, atypical two-cysteine peroxidase, bacterioferritin comigratory protein, BCP, Bcp1, Bcp3, Bcp4, BiPrx1, BiTPx1, C-PrxII, C2C-Prx, calpromotin, CIC-Prx, cPrx I, cPrx II, CPX, DTT-dependent peroxidase, EcTpx, FhePrx, HBP23/Prx I, heme-binding protein 23/peroxiredoxin, LimTXNPx, More, MPX, MtTPx, natural killer enhancing factor-B, NES-Prx1, NLS-Prx1, nuclear export signal-Prx1, nuclear localization signal-Prx1, peroxiredoxin, peroxiredoxin 1, peroxiredoxin 2, peroxiredoxin 3, peroxiredoxin 4, peroxiredoxin 5, peroxiredoxin 6, peroxiredoxin I, peroxiredoxin II, peroxiredoxin III, peroxiredoxin IV, peroxiredoxin Q, peroxiredoxin V, peroxiredoxin-1, peroxiredoxin-3, peroxiredoxin-4, PfTrx-Px1, PfTrx-Px2, PH1217, PH1217 protein, PRDX I, PRDX II, PRDX III, PRDX-2, PRDX-3, PRDX2, PRDX5, Prdx6, Prx, Prx 2, Prx 3, Prx 4, Prx I, Prx II, Prx III, PRx IV, Prx Q, Prx Q1, Prx Q2, Prx V, Prx VI, Prx-4, Prx1, Prx2, Prx3, Prx5, PrxII, PrxII F, PrxQ, PrxT, PrxV, PrxVI, Rv2238c, SAOUHSC_01822, sll0221, sll0755, sll1621, slr0242, slr1198, SSO2613, TgTrx-Px1, TgTrx-Px2, thiol-specific antioxidant/protector protein, thioredoxin peroxidase, thioredoxin peroxidase 1, thioredoxin peroxidase B, thioredoxin peroxidase II, thioredoxin-dependent alkyl hydroperoxide reductase, TM0807, torin, TP0509, Tpx, TPx I, TPx II, TPx-1, TPx-B, TPx1, tryparedoxin peroxidase, tryparedoxin/peroxynitrite oxidoreductase, Ts2-CysPrx, TSA, TSA thioredoxin peroxidase Tpx, Tsa1, TsaA, two-cysteine peroxiredoxin, TXNPx, type II peroxiredoxin, typical 2-Cys peroxiredoxin, typical 2-Cys Prx
BRENDA pathways: non-pathway related
Protein in Homo sapiens: studied in [Rhee 2001, Kang 1998, Seo 2000, Schroder 2000, Low 2008, Zhang 2007, Hansen 2007, Manta 2009, Cox 2009, Trujillo 2008, Park 2011]; PRDX5 (P30044) [Declercq 2001, Evrard 2004, Trujillo 2007, Smeets 2008a]; PRDX4 (Q13162) [Tavender 2008]; PRDX1 (Q06830) [Park 2007, Joensson 2008]; PRDX2 (P32119) [Peskin 2007]; PRDX2 (P32119), PRDX1 (Q06830) [Lee 2007, Hong 2007]; PRDX5 (P30044), PRDX2 (P32119), PRDX1 (Q06830), PRDX4 (Q13162) [Bae 2007]
Names used in Homo sapiens: Prx I (2-Cys-Prx) [Rhee 2001]; Prx II (2-Cys-Prx) [Rhee 2001]; Prx V (2-Cys-Prx) [Rhee 2001]; Prx VI (1-Cys-Prx) [Rhee 2001]; Prx I [Kang 1998]; Prx II [Kang 1998]; Prx III [Kang 1998]; PrxV [Seo 2000]; peroxiredoxin 5 [Declercq 2001, Evrard 2004, Trujillo 2007]; PRDX5 [Declercq 2001, Trujillo 2007, Smeets 2008a]; 2-Cys peroxiredoxin [Schroder 2000, Joensson 2008, Hong 2007]; thioredoxin peroxidase B [Schroder 2000]; TPx-B [Schroder 2000]; calpromotin [Low 2008]; natural killer enhancing factor-B [Low 2008]; peroxiredoxin 2 [Low 2008, Peskin 2007, Lee 2007]; Prx2 [Low 2008, Peskin 2007, Lee 2007, Manta 2009]; thiol-specific antioxidant/protector protein [Low 2008]; thioredoxin peroxidase II [Low 2008]; torin [Low 2008]; peroxiredoxin-3 [Zhang 2007]; Prx3 [Zhang 2007]; peroxiredoxin 5 (classified in the atypical 2-Cys subfamily, the oxidized form of the enzyme is characterized by the presence of an intramolecular disulfide bridge between the peroxidatic and the resolving cysteine residues) [Smeets 2008a]; peroxiredoxin IV [Tavender 2008]; PRx IV [Tavender 2008]; peroxiredoxin 1 [Park 2007, Lee 2007]; Prx1 [Park 2007, Hansen 2007, Lee 2007, Park 2011]; NES-Prx1 (in cytoplasm) [Hansen 2007]; NLS-Prx1 (in nucleus) [Hansen 2007]; nuclear export signal-Prx1 [Hansen 2007]; nuclear localization signal-Prx1 [Hansen 2007]; peroxiredoxin-1 [Hansen 2007]; Prx I (isozyme) [Bae 2007]; Prx II (isozyme) [Bae 2007]; PRx IV (isozyme) [Bae 2007]; Prx V (isozyme) [Bae 2007]; Prx [Joensson 2008]; PRDX I (isozyme) [Hong 2007]; PRDX II (isozyme) [Hong 2007]; PRDX III (isozyme) [Hong 2007]; peroxiredoxin 2 (previously known as torin, calpromotin, NKEF-B, HRPRP, band 8 or TPx-B) [Manta 2009]; peroxiredoxin 3 (a typical 2-Cys peroxiredoxin) [Cox 2009]; Prx 3 [Cox 2009]; Prx5 [Trujillo 2008]
Protein in Rattus norvegicus: studied in [Rhee 2001]; Prdx1 (Q63716) [Matsumura 2008]; Prdx4 (Q9Z0V5) [Ikeda 2011]
Names used in Rattus norvegicus: Prx I (2-Cys-Prx) [Rhee 2001]; Prx II (2-Cys-Prx) [Rhee 2001]; PRx IV [Rhee 2001]; Prx V (2-Cys-Prx) [Rhee 2001]; Prx VI (1-Cys-Prx) [Rhee 2001]; 2-Cys peroxiredoxin [Matsumura 2008]; HBP23/Prx I [Matsumura 2008]; heme-binding protein 23/peroxiredoxin (belongs to the 2-Cys peroxiredoxin type I family and exhibits peroxidase activity coupled with reduced thioredoxin as an electron donor) [Matsumura 2008]; Prx I [Matsumura 2008]; peroxiredoxin-4 [Ikeda 2011]; Prx-4 [Ikeda 2011]

References:
[Rhee 2001] Rhee, S.G.; Kang, S.W.; Chang, T.S.; Jeong, W.; Kim, K. Peroxiredoxin, a novel family of peroxidases (2001), IUBMB Life, 52, 35-41.
[Kang 1998] Kang, S.W.; Chae, H.Z.; Seo, M.S.; Kim, K.; Baines, I.C.; Rhee, S.G. Mammalian peroxiredoxin isoforms can reduce hydrogen peroxide generated in response to growth factors and tumor necrosis factor-alpha (1998), J. Biol. Chem., 273, 6297-6302.
[Seo 2000] Seo, M.S.; Kang, S.W.; Kim, K.; Baines, I.C.; Lee, T.H.; Rhee, S.G. Identification of a new type of mammalian peroxiredoxin that forms an intramolecular disulfide as a reaction intermediate (2000), J. Biol. Chem., 275, 20346-20354.
[Declercq 2001] Declercq, J.P.; Evrard, C.; Clippe, A.; Stricht, D.V.; Bernard, A.; Knoops, B. Crystal structure of human peroxiredoxin 5, a novel type of mammalian peroxiredoxin at 1.5 A resolution (2001), J. Mol. Biol., 311, 751-759.
[Evrard 2004] Evrard, C.; Capron, A.; Marchand, C.; Clippe, A.; Wattiez, R.; Soumillion, P.; Knoops, B.; Declercq, J.P. Crystal structure of a dimeric oxidized form of human peroxiredoxin 5 (2004), J. Mol. Biol., 337, 1079-1090.
[Schroder 2000] Schroder, E.; Littlechild, J.A.; Lebedev, A.A.; Errington, N.; Vagin, A.A.; Isupov, M.N. Crystal structure of decameric 2-Cys peroxiredoxin from human erythrocytes at 1.7 A resolution (2000), Structure Fold. Des., 8, 605-615.
[Low 2008] Low, F.M.; Hampton, M.B.; Winterbourn, C.C. Peroxiredoxin 2 and peroxide metabolism in the erythrocyte (2008), Antioxid. Redox Signal., 10, 1621-1630.
[Zhang 2007] Zhang, H.; Go, Y.M.; Jones, D.P. Mitochondrial thioredoxin-2/peroxiredoxin-3 system functions in parallel with mitochondrial GSH system in protection against oxidative stress (2007), Arch. Biochem. Biophys., 465, 119-126.
[Trujillo 2007] Trujillo, M.; Clippe, A.; Manta, B.; Ferrer-Sueta, G.; Smeets, A.; Declercq, J.P.; Knoops, B.; Radi, R. Pre-steady state kinetic characterization of human peroxiredoxin 5: taking advantage of Trp84 fluorescence increase upon oxidation (2007), Arch. Biochem. Biophys., 467, 95-106.
[Smeets 2008a] Smeets, A.; Marchand, C.; Linard, D.; Knoops, B.; Declercq, J.P. The crystal structures of oxidized forms of human peroxiredoxin 5 with an intramolecular disulfide bond confirm the proposed enzymatic mechanism for atypical 2-Cys peroxiredoxins (2008), Arch. Biochem. Biophys., 477, 98-104.
[Tavender 2008] Tavender, T.J.; Sheppard, A.M.; Bulleid, N.J. Peroxiredoxin IV is an endoplasmic reticulum-localized enzyme forming oligomeric complexes in human cells (2008), Biochem. J., 411, 191-199.
[Park 2007] Park, S.Y.; Yu, X.; Ip, C.; Mohler, J.L.; Bogner, P.N.; Park, Y.M. Peroxiredoxin 1 interacts with androgen receptor and enhances its transactivation (2007), Cancer Res., 67, 9294-9303.
[Hansen 2007] Hansen, J.M.; Moriarty-Craige, S.; Jones, D.P. Nuclear and cytoplasmic peroxiredoxin-1 differentially regulate NF-kappaB activities (2007), Free Radic. Biol. Med., 43, 282-288.
[Peskin 2007] Peskin, A.V.; Low, F.M.; Paton, L.N.; Maghzal, G.J.; Hampton, M.B.; Winterbourn, C.C. The high reactivity of peroxiredoxin 2 with H(2)O(2) is not reflected in its reaction with other oxidants and thiol reagents (2007), J. Biol. Chem., 282, 11885-11892.
[Lee 2007] Lee, W.; Choi, K.S.; Riddell, J.; Ip, C.; Ghosh, D.; Park, J.H.; Park, Y.M. Human peroxiredoxin 1 and 2 are not duplicate proteins: the unique presence of Cys83 in Prx1 underscores the structural and functional differences between Prx1 and Prx2 (2007), J. Biol. Chem., 282, 22011-22022.
[Matsumura 2008] Matsumura, T.; Okamoto, K.; Iwahara, S.; Hori, H.; Takahashi, Y.; Nishino, T.; Abe, Y. Dimer-oligomer interconversion of wild-type and mutant rat 2-Cys peroxiredoxin: disulfide formation at dimer-dimer interfaces is not essential for decamerization (2008), J. Biol. Chem., 283, 284-293.
[Bae 2007] Bae, J.Y.; Ahn, S.J.; Han, W.; Noh, D.Y. Peroxiredoxin I and II inhibit H2O2-induced cell death in MCF-7 cell lines (2007), J. Cell. Biochem., 101, 1038-1045.
[Joensson 2008] Joensson, T.J.; Johnson, L.C.; Lowther, W.T. Structure of the sulphiredoxin-peroxiredoxin complex reveals an essential repair embrace (2008), Nature, 451, 98-101.
[Hong 2007] Hong, S.; Kim, C.Y.; Lee, J.H.; Seong, G.J. Immunohistochemical localization of 2-Cys peroxiredoxins in human ciliary body (2007), Tissue Cell, 39, 365-368.
[Manta 2009] Manta, B.; Hugo, M.; Ortiz, C.; Ferrer-Sueta, G.; Trujillo, M.; Denicola, A. The peroxidase and peroxynitrite reductase activity of human erythrocyte peroxiredoxin 2 (2009), Arch. Biochem. Biophys., 484, 146-154.
[Cox 2009] Cox, A.G.; Peskin, A.V.; Paton, L.N.; Winterbourn, C.C.; Hampton, M.B. Redox potential and peroxide reactivity of human peroxiredoxin 3 (2009), Biochemistry, 48, 6495-6501.
[Trujillo 2008] Trujillo, M.; Ferrer-Sueta, G.; Radi, R. Kinetic studies on peroxynitrite reduction by peroxiredoxins (2008), Methods Enzymol., 441, 173-196.
[Park 2011] Park, J.W.; Piszczek, G.; Rhee, S.G.; Chock, P.B. Glutathionylation of peroxiredoxin I induces decamer to dimers dissociation with concomitant loss of chaperone activity (2011), Biochemistry, 50, 3204-3210.
[Ikeda 2011] Ikeda, Y.; Nakano, M.; Ihara, H.; Ito, R.; Taniguchi, N.; Fujii, J. Different consequences of reactions with hydrogen peroxide and t-butyl hydroperoxide in the hyperoxidative inactivation of rat peroxiredoxin-4 (2011), J. Biochem., 149, 443-453.